Ortholog: finTRIM family protein
KEGG ortholog K28076
Symbol: FTR
